5-Carboxymethyl-2-hydroxymuconate (cpd02572) in ModelSEED biochemistry

formula C8H5O7, charge -3, mass 213.0; SMILES O=C([O-])C/C(=C\C=C(/O)C(=O)[O-])C(=O)[O-]; InChIKey HJIBROWPWNLWHX-IKENXXAYSA-K

Synonyms: (2E,4Z)-5-hydroxypenta-2,4-diene-1,2,5-tricarboxylate; 2-hydroxy-5-carboxymethylmuconate; 5-carboxymethyl-2-hydroxy-cis,cis-muconate

KEGG C04186; MetaCyc CPD-784; ChEBI 47961; BiGG 5cmhm

Formed in:
- H2O + NAD + 5-Carboxymethyl-2-hydroxymuconic semialdehyde => NADH + 2 H+ + 5-Carboxymethyl-2-hydroxymuconate (rxn03055, EC 1.1.1.312, 1.2.1.45)
- H2O + NADP + 5-Carboxymethyl-2-hydroxymuconic semialdehyde => NADPH + 2 H+ + 5-Carboxymethyl-2-hydroxymuconate (rxn03056, EC 1.1.1.312, 1.2.1.45)
Consumed in:
- 5-Carboxymethyl-2-hydroxymuconate <=> 5-Carboxy-2-oxohept-3-enedioate (rxn03040, EC 5.3.3.10)